Reaction: PMF [side 1] + Tryptophanyl-Seryl-Tyrosine [side 1] = PMF [side 2] + Tryptophanyl-Seryl-Tyrosine [side 2]
Mass and charge balanced. Transport between compartments.
Compounds:
- PMF (MNXM01; mnx:PMF), H, charge 1, SMILES [H+]
- Tryptophanyl-Seryl-Tyrosine (MNXM744948; biggM:trpsertyr), C23H26N4O6, charge 0, SMILES N[C@H](CC1=CNC2=C1C=CC=C2)C(=O)N[C@@H](CO)C(=O)N[C@H](CC1=CC=C(O)C=C1)C(=O)O

The same reaction in each source database:
- BiGG: H+ [cytosol] + Tryptophanyl-Seryl-Tyrosine [cytosol] = H+ [extracellular] + Tryptophanyl-Seryl-Tyrosine [extracellular]
- VMH: h [extracellular] + Tryptophanyl-Seryl-Tyrosine [extracellular] => h [cytosol] + Tryptophanyl-Seryl-Tyrosine [cytosol]

Names: Transport of TrpSertyr, Extracellular

Source identifiers: BiGG TRPSERTYRt, VMH TRPSERTYRt
MetaNetX MNXR163094
